Organism: Homo sapiens
Source: HGNC, mainclass

Members (7):
CHI3L1, CHI3L2, CHIA, CHID1, CHIT1, CTBS, OVGP1

Category: Chitinases